Regulog: T-box(Trp) - Bacillales
Species: Bacillales
Database: RegPrecise 3
Biological process: Amino acid metabolism
Effector: Trp-tRNA
Regulator family: RF00230
Regulator type: RNA regulatory element
Genomes: Bacillus clausii KSM-K16 (1 genes); Oceanobacillus iheyensis HTE831 (8 genes); Bacillus subtilis subsp. subtilis str. 168 (3 genes); Bacillus cereus ATCC 14579 (9 genes); Geobacillus kaustophilus HTA426 (1 genes); Bacillus halodurans C-125 (1 genes); Bacillus licheniformis DSM 13 (3 genes); Bacillus pumilus SAFR-032 (1 genes); Paenibacillus sp. JDR-2 (2 genes); Bacillus amyloliquefaciens FZB42 (1 genes); Anoxybacillus flavithermus WK1 (1 genes)

Regulated gene orthologs, most conserved first:
- trpS (Tryptophanyl-tRNA synthetase (EC 6.1.1.2)): 11 of 11 genomes (ABC0274, OB1208, BSU11420, BC3340, GK0809, BH2200, BLi01231, BPUM_1068, Pjdr2_4883, RBAM_011420, Aflv_2135)
- trpE (Anthranilate synthase, aminase component (EC 4.1.3.27) # TrpAa): 2 of 11 genomes (OB0527, BC1232)
- trpG (Anthranilate synthase, amidotransferase component (EC 4.1.3.27) # TrpAb): 2 of 11 genomes (OB0526, BC1233)
- trpD (anthranilate phosphoribosyltransferase): 2 of 11 genomes (OB0525, BC1234)
- trpC (Indole-3-glycerol phosphate synthase (EC 4.1.1.48)): 2 of 11 genomes (OB0524, BC1235)
- trpF (Phosphoribosylanthranilate isomerase (EC 5.3.1.24)): 2 of 11 genomes (OB0523, BC1236)
- trpB (Tryptophan synthase beta chain (EC 4.2.1.20)): 2 of 11 genomes (OB0522, BC1237)
- trpA (Tryptophan synthase alpha chain (EC 4.2.1.20)): 2 of 11 genomes (OB0521, BC1238)
- rtpA (Anti-TRAP regulator): 2 of 11 genomes (BSU02530, BLi00308)
- ycbK (Permeases of the drug/metabolite transporter (DMT) superfamily): 2 of 11 genomes (BSU02540, BLi00309)
- yhdH (Sodium-dependent tryptophan transporter): 1 of 11 genomes (BC1430)
